Furaldehyde (part 6 of 9)
Homo sapiens, Comparative Toxicogenomics Database, MeSH D005662

- [Furaldehyde co-treated with pyrogallol 1,3-dimethyl ether] results in increased expression of NDUFS3 protein (PMID 38598786)
- [Sodium Chloride co-treated with Furaldehyde] results in increased expression of and affects the localization of NDUFS3 protein (PMID 38598786)
- [pyrogallol 1,3-dimethyl ether co-treated with Furaldehyde] results in decreased expression of and affects the localization of NEBL protein (PMID 38598786)
- [Sodium Chloride co-treated with Furaldehyde] results in decreased expression of and affects the localization of NEBL protein (PMID 38598786)
- [pyrogallol 1,3-dimethyl ether co-treated with Furaldehyde] results in decreased expression of and affects the localization of NHERF1 protein (PMID 38598786)
- [Sodium Chloride co-treated with Furaldehyde] results in increased expression of NHERF1 protein (PMID 38598786)
- [Sodium Chloride co-treated with Furaldehyde] results in decreased expression of and affects the localization of NHSL3 protein (PMID 38598786)
- [Furaldehyde co-treated with pyrogallol 1,3-dimethyl ether] results in decreased expression of NIBAN2 protein (PMID 38598786)
- [Sodium Chloride co-treated with Furaldehyde] results in decreased expression of NIBAN2 protein (PMID 38598786)
- [Sodium Chloride co-treated with Furaldehyde] results in increased expression of and affects the localization of NME1 protein (PMID 38598786)
- [Sodium Chloride co-treated with Furaldehyde] results in increased expression of NME1 protein (PMID 38598786)
- [pyrogallol 1,3-dimethyl ether co-treated with Furaldehyde] results in increased expression of and affects the localization of NOLC1 protein (PMID 38598786)
- [Sodium Chloride co-treated with Furaldehyde] results in increased expression of and affects the localization of NOLC1 protein (PMID 38598786)
- [Sodium Chloride co-treated with Furaldehyde] results in increased expression of NOLC1 protein (PMID 38598786)
- [Sodium Chloride co-treated with Furaldehyde] results in decreased expression of and affects the localization of NONO protein (PMID 38598786)
- [Furaldehyde co-treated with pyrogallol 1,3-dimethyl ether] results in decreased expression of NOP56 protein (PMID 38598786)
- [pyrogallol 1,3-dimethyl ether co-treated with Furaldehyde] results in increased expression of and affects the localization of NOP56 protein (PMID 38598786)
- [Sodium Chloride co-treated with Furaldehyde] results in decreased expression of NOP56 protein (PMID 38598786)
- [Sodium Chloride co-treated with Furaldehyde] results in increased expression of and affects the localization of NOP56 protein (PMID 38598786)
- [Furaldehyde co-treated with pyrogallol 1,3-dimethyl ether] results in decreased expression of NOP58 protein (PMID 38598786)
- [Sodium Chloride co-treated with Furaldehyde] results in decreased expression of NOP58 protein (PMID 38598786)
- [Sodium Chloride co-treated with Furaldehyde] results in increased expression of and affects the localization of NOP58 protein (PMID 38598786)
- [Furaldehyde co-treated with pyrogallol 1,3-dimethyl ether] results in decreased expression of NPEPPS protein (PMID 38598786)
- [Sodium Chloride co-treated with Furaldehyde] results in increased expression of and affects the localization of NPEPPS protein (PMID 38598786)
- [pyrogallol 1,3-dimethyl ether co-treated with Furaldehyde] results in increased expression of and affects the localization of NPM1 protein (PMID 38598786)
- [Sodium Chloride co-treated with Furaldehyde] results in increased expression of and affects the localization of NPM1 protein (PMID 38598786)
- [Sodium Chloride co-treated with Furaldehyde] results in increased expression of NPM1 protein (PMID 38598786)
- [Sodium Chloride co-treated with Furaldehyde] results in decreased expression of and affects the localization of NPTN protein (PMID 38598786)
- [pyrogallol 1,3-dimethyl ether co-treated with Furaldehyde] results in increased expression of and affects the localization of NSDHL protein (PMID 38598786)
- [Sodium Chloride co-treated with Furaldehyde] results in increased expression of and affects the localization of NSDHL protein (PMID 38598786)
- [Sodium Chloride co-treated with Furaldehyde] results in decreased expression of NSF protein (PMID 38598786)
- [Sodium Chloride co-treated with Furaldehyde] results in increased expression of and affects the localization of NSF protein (PMID 38598786)
- [Sodium Chloride co-treated with Furaldehyde] results in decreased expression of and affects the localization of NSFL1C protein (PMID 38598786)
- [Sodium Chloride co-treated with Furaldehyde] results in increased expression of NSFL1C protein (PMID 38598786)
- [Sodium Chloride co-treated with Furaldehyde] results in decreased expression of NSUN2 protein (PMID 38598786)
- [Sodium Chloride co-treated with Furaldehyde] results in increased expression of and affects the localization of NSUN2 protein (PMID 38598786)
- [Sodium Chloride co-treated with Furaldehyde] results in decreased expression of and affects the localization of NUDC protein (PMID 38598786)
- [Sodium Chloride co-treated with Furaldehyde] results in increased expression of NUDC protein (PMID 38598786)
- [Furaldehyde co-treated with pyrogallol 1,3-dimethyl ether] results in decreased expression of OAS2 protein (PMID 38598786)
- [pyrogallol 1,3-dimethyl ether co-treated with Furaldehyde] results in decreased expression of and affects the localization of OAS2 protein (PMID 38598786)
- [Sodium Chloride co-treated with Furaldehyde] results in decreased expression of and affects the localization of OAS2 protein (PMID 38598786)
- [Sodium Chloride co-treated with Furaldehyde] results in decreased expression of OAS2 protein (PMID 38598786)
- [Sodium Chloride co-treated with Furaldehyde] results in increased expression of and affects the localization of OAS3 protein (PMID 38598786)
- [Sodium Chloride co-treated with Furaldehyde] results in decreased expression of OGDHL protein (PMID 38598786)
- [Sodium Chloride co-treated with Furaldehyde] results in increased expression of and affects the localization of OGDHL protein (PMID 38598786)
- [pyrogallol 1,3-dimethyl ether co-treated with Furaldehyde] results in increased expression of and affects the localization of OLA1 protein (PMID 38598786)
- [Furaldehyde co-treated with pyrogallol 1,3-dimethyl ether] results in increased expression of OPTN protein (PMID 38598786)
- [pyrogallol 1,3-dimethyl ether co-treated with Furaldehyde] results in decreased expression of and affects the localization of OPTN protein (PMID 38598786)
- [Sodium Chloride co-treated with Furaldehyde] results in decreased expression of and affects the localization of OPTN protein (PMID 38598786)
- [pyrogallol 1,3-dimethyl ether co-treated with Furaldehyde] results in decreased expression of and affects the localization of OTUB1 protein (PMID 38598786)
- [Sodium Chloride co-treated with Furaldehyde] results in decreased expression of and affects the localization of OTUB1 protein (PMID 38598786)
- [pyrogallol 1,3-dimethyl ether co-treated with Furaldehyde] results in decreased expression of and affects the localization of OXSR1 protein (PMID 38598786)
- [Sodium Chloride co-treated with Furaldehyde] results in decreased expression of and affects the localization of OXSR1 protein (PMID 38598786)
- [pyrogallol 1,3-dimethyl ether co-treated with Furaldehyde] results in increased expression of and affects the localization of P4HB protein (PMID 38598786)
- [Sodium Chloride co-treated with Furaldehyde] results in increased expression of and affects the localization of P4HB protein (PMID 38598786)
- [Sodium Chloride co-treated with Furaldehyde] results in increased expression of P4HB protein (PMID 38598786)
- [Sodium Chloride co-treated with Furaldehyde] results in increased expression of and affects the localization of PA2G4 protein (PMID 38598786)
- [Furaldehyde co-treated with pyrogallol 1,3-dimethyl ether] results in decreased expression of PABPC3 protein (PMID 38598786)
- [pyrogallol 1,3-dimethyl ether co-treated with Furaldehyde] results in increased expression of and affects the localization of PABPC3 protein (PMID 38598786)
- [Sodium Chloride co-treated with Furaldehyde] results in decreased expression of and affects the localization of PABPC3 protein (PMID 38598786)
- [Sodium Chloride co-treated with Furaldehyde] results in increased expression of and affects the localization of PAFAH1B1 protein (PMID 38598786)
- [pyrogallol 1,3-dimethyl ether co-treated with Furaldehyde] results in decreased expression of and affects the localization of PALLD protein (PMID 38598786)
- [Sodium Chloride co-treated with Furaldehyde] results in decreased expression of and affects the localization of PALLD protein (PMID 38598786)
- [pyrogallol 1,3-dimethyl ether co-treated with Furaldehyde] results in increased expression of and affects the localization of PARK7 protein (PMID 38598786)
- [Sodium Chloride co-treated with Furaldehyde] results in increased expression of and affects the localization of PARK7 protein (PMID 38598786)
- [Sodium Chloride co-treated with Furaldehyde] results in increased expression of PARK7 protein (PMID 38598786)
- [Sodium Chloride co-treated with Furaldehyde] results in decreased expression of PC protein (PMID 38598786)
- [Sodium Chloride co-treated with Furaldehyde] results in increased expression of and affects the localization of PC protein (PMID 38598786)
- [Sodium Chloride co-treated with Furaldehyde] results in decreased expression of and affects the localization of PCBP1 protein (PMID 38598786)
- [pyrogallol 1,3-dimethyl ether co-treated with Furaldehyde] results in increased expression of and affects the localization of PCK2 protein (PMID 38598786)
- [Sodium Chloride co-treated with Furaldehyde] results in decreased expression of PCK2 protein (PMID 38598786)
- [Sodium Chloride co-treated with Furaldehyde] results in increased expression of and affects the localization of PCK2 protein (PMID 38598786)
- [Sodium Chloride co-treated with Furaldehyde] results in increased expression of PCNP protein (PMID 38598786)
- [Sodium Chloride co-treated with Furaldehyde] results in decreased expression of PCYOX1 protein (PMID 38598786)
- [Furaldehyde co-treated with pyrogallol 1,3-dimethyl ether] results in decreased expression of PDAP1 protein (PMID 38598786)
- [Furaldehyde co-treated with pyrogallol 1,3-dimethyl ether] results in decreased expression of PDCD5 protein (PMID 38598786)
- [Sodium Chloride co-treated with Furaldehyde] results in decreased expression of and affects the localization of PDCD5 protein (PMID 38598786)
- [Furaldehyde co-treated with pyrogallol 1,3-dimethyl ether] results in decreased expression of PDCD6IP protein (PMID 38598786)
- [Sodium Chloride co-treated with Furaldehyde] results in decreased expression of and affects the localization of PDCD6IP protein (PMID 38598786)
- [Sodium Chloride co-treated with Furaldehyde] results in decreased expression of PDCD6IP protein (PMID 38598786)
- [Sodium Chloride co-treated with Furaldehyde] results in increased expression of and affects the localization of PDHA1 protein (PMID 38598786)
- [pyrogallol 1,3-dimethyl ether co-treated with Furaldehyde] results in decreased expression of and affects the localization of PDIA3 protein (PMID 38598786)
- [Sodium Chloride co-treated with Furaldehyde] results in increased expression of and affects the localization of PDIA3 protein (PMID 38598786)
- [Sodium Chloride co-treated with Furaldehyde] results in increased expression of PDIA3 protein (PMID 38598786)
- [Sodium Chloride co-treated with Furaldehyde] results in increased expression of PDIA4 protein (PMID 38598786)
- [Sodium Chloride co-treated with Furaldehyde] results in increased expression of and affects the localization of PDIA6 protein (PMID 38598786)
- [Sodium Chloride co-treated with Furaldehyde] results in increased expression of PDIA6 protein (PMID 38598786)
- [pyrogallol 1,3-dimethyl ether co-treated with Furaldehyde] results in decreased expression of and affects the localization of PDLIM1 protein (PMID 38598786)
- [Sodium Chloride co-treated with Furaldehyde] results in decreased expression of and affects the localization of PDLIM1 protein (PMID 38598786)
- [Sodium Chloride co-treated with Furaldehyde] results in decreased expression of and affects the localization of PDLIM4 protein (PMID 38598786)
- [Sodium Chloride co-treated with Furaldehyde] results in decreased expression of and affects the localization of PDLIM7 protein (PMID 38598786)
- [pyrogallol 1,3-dimethyl ether co-treated with Furaldehyde] results in decreased expression of and affects the localization of PEA15 protein (PMID 38598786)
- [Sodium Chloride co-treated with Furaldehyde] results in increased expression of and affects the localization of PEBP1 protein (PMID 38598786)
- [Sodium Chloride co-treated with Furaldehyde] results in decreased expression of PFKP protein (PMID 38598786)
- [Sodium Chloride co-treated with Furaldehyde] results in increased expression of and affects the localization of PFN1 protein (PMID 38598786)
- [pyrogallol 1,3-dimethyl ether co-treated with Furaldehyde] results in decreased expression of and affects the localization of PFN2 protein (PMID 38598786)
- [Sodium Chloride co-treated with Furaldehyde] results in decreased expression of PFN2 protein (PMID 38598786)
- [Sodium Chloride co-treated with Furaldehyde] results in decreased expression of and affects the localization of PGAM1 protein (PMID 38598786)
- [Furaldehyde co-treated with pyrogallol 1,3-dimethyl ether] results in increased expression of PGAM5 protein (PMID 38598786)
- [Sodium Chloride co-treated with Furaldehyde] results in increased expression of and affects the localization of PGAM5 protein (PMID 38598786)
- [Sodium Chloride co-treated with Furaldehyde] results in increased expression of PGAM5 protein (PMID 38598786)
- [pyrogallol 1,3-dimethyl ether co-treated with Furaldehyde] results in increased expression of and affects the localization of PGD protein (PMID 38598786)
- [Sodium Chloride co-treated with Furaldehyde] results in increased expression of and affects the localization of PGD protein (PMID 38598786)
- [pyrogallol 1,3-dimethyl ether co-treated with Furaldehyde] results in increased expression of and affects the localization of PGK1 protein (PMID 38598786)
- [Sodium Chloride co-treated with Furaldehyde] results in increased expression of and affects the localization of PGK1 protein (PMID 38598786)
- [Sodium Chloride co-treated with Furaldehyde] results in increased expression of and affects the localization of PGLS protein (PMID 38598786)
- [Sodium Chloride co-treated with Furaldehyde] results in increased expression of PGLS protein (PMID 38598786)
- [pyrogallol 1,3-dimethyl ether co-treated with Furaldehyde] results in increased expression of and affects the localization of PGM1 protein (PMID 38598786)
- [Sodium Chloride co-treated with Furaldehyde] results in increased expression of and affects the localization of PGM1 protein (PMID 38598786)
- [pyrogallol 1,3-dimethyl ether co-treated with Furaldehyde] results in increased expression of and affects the localization of PGM2 protein (PMID 38598786)
- [Sodium Chloride co-treated with Furaldehyde] results in increased expression of and affects the localization of PGM2 protein (PMID 38598786)
- [Sodium Chloride co-treated with Furaldehyde] results in increased expression of PGM2 protein (PMID 38598786)
- [Sodium Chloride co-treated with Furaldehyde] results in increased expression of and affects the localization of PHB1 protein (PMID 38598786)
- [Sodium Chloride co-treated with Furaldehyde] results in increased expression of and affects the localization of PHB2 protein (PMID 38598786)
- [Sodium Chloride co-treated with Furaldehyde] results in decreased expression of PHGDH protein (PMID 38598786)
- [Sodium Chloride co-treated with Furaldehyde] results in increased expression of and affects the localization of PHGDH protein (PMID 38598786)
- [Sodium Chloride co-treated with Furaldehyde] results in decreased expression of and affects the localization of PHLDB2 protein (PMID 38598786)
- [Furaldehyde co-treated with pyrogallol 1,3-dimethyl ether] results in increased expression of PHPT1 protein (PMID 38598786)
- [Sodium Chloride co-treated with Furaldehyde] results in increased expression of PHPT1 protein (PMID 38598786)
- [pyrogallol 1,3-dimethyl ether co-treated with Furaldehyde] results in increased expression of and affects the localization of PICALM protein (PMID 38598786)
- [Sodium Chloride co-treated with Furaldehyde] results in increased expression of PICALM protein (PMID 38598786)
- [Sodium Chloride co-treated with Furaldehyde] results in decreased expression of and affects the localization of PIEZO1 protein (PMID 38598786)
- [pyrogallol 1,3-dimethyl ether co-treated with Furaldehyde] results in increased expression of and affects the localization of PITRM1 protein (PMID 38598786)
- [Sodium Chloride co-treated with Furaldehyde] results in decreased expression of PITRM1 protein (PMID 38598786)
- [Sodium Chloride co-treated with Furaldehyde] results in increased expression of and affects the localization of PITRM1 protein (PMID 38598786)
- [Sodium Chloride co-treated with Furaldehyde] results in increased expression of and affects the localization of PKM protein (PMID 38598786)
- [pyrogallol 1,3-dimethyl ether co-treated with Furaldehyde] results in decreased expression of and affects the localization of PKP1 protein (PMID 38598786)
- [Sodium Chloride co-treated with Furaldehyde] results in decreased expression of PKP1 protein (PMID 38598786)
- [Sodium Chloride co-treated with Furaldehyde] results in decreased expression of and affects the localization of PKP2 protein (PMID 38598786)
- [Furaldehyde co-treated with pyrogallol 1,3-dimethyl ether] results in decreased expression of PKP3 protein (PMID 38598786)
- [Sodium Chloride co-treated with Furaldehyde] results in decreased expression of PKP3 protein (PMID 38598786)
- [Sodium Chloride co-treated with Furaldehyde] results in decreased expression of PLAA protein (PMID 38598786)
- [Sodium Chloride co-treated with Furaldehyde] results in increased expression of and affects the localization of PLAA protein (PMID 38598786)
- [Furaldehyde co-treated with pyrogallol 1,3-dimethyl ether] results in decreased expression of PLCD1 protein (PMID 38598786)
- [Sodium Chloride co-treated with Furaldehyde] results in decreased expression of PLCD1 protein (PMID 38598786)
- [Sodium Chloride co-treated with Furaldehyde] results in increased expression of and affects the localization of PLCD1 protein (PMID 38598786)
- [pyrogallol 1,3-dimethyl ether co-treated with Furaldehyde] results in decreased expression of and affects the localization of PLD2 protein (PMID 38598786)
- [Sodium Chloride co-treated with Furaldehyde] results in decreased expression of and affects the localization of PLD2 protein (PMID 38598786)
- [Sodium Chloride co-treated with Furaldehyde] results in decreased expression of PLEC protein (PMID 38598786)
- [pyrogallol 1,3-dimethyl ether co-treated with Furaldehyde] results in increased expression of and affects the localization of PLIN3 protein (PMID 38598786)
- [Sodium Chloride co-treated with Furaldehyde] results in decreased expression of and affects the localization of PLIN3 protein (PMID 38598786)
- [Sodium Chloride co-treated with Furaldehyde] results in increased expression of PLIN3 protein (PMID 38598786)
- [Sodium Chloride co-treated with Furaldehyde] results in increased expression of and affects the localization of PLS3 protein (PMID 38598786)
- [Sodium Chloride co-treated with Furaldehyde] results in decreased expression of and affects the localization of PLSCR1 protein (PMID 38598786)
- [pyrogallol 1,3-dimethyl ether co-treated with Furaldehyde] results in decreased expression of and affects the localization of PLXNB2 protein (PMID 38598786)
- [Sodium Chloride co-treated with Furaldehyde] results in decreased expression of and affects the localization of PLXNB2 protein (PMID 38598786)
- [pyrogallol 1,3-dimethyl ether co-treated with Furaldehyde] results in decreased expression of and affects the localization of PML protein (PMID 38598786)
- [Sodium Chloride co-treated with Furaldehyde] results in decreased expression of PML protein (PMID 38598786)
- [Sodium Chloride co-treated with Furaldehyde] results in increased expression of and affects the localization of PML protein (PMID 38598786)
- [Sodium Chloride co-treated with Furaldehyde] results in increased expression of and affects the localization of PNP protein (PMID 38598786)
- [Sodium Chloride co-treated with Furaldehyde] results in increased expression of PNP protein (PMID 38598786)
- [pyrogallol 1,3-dimethyl ether co-treated with Furaldehyde] results in decreased expression of and affects the localization of POF1B protein (PMID 38598786)
- [Sodium Chloride co-treated with Furaldehyde] results in decreased expression of POF1B protein (PMID 38598786)
- [Sodium Chloride co-treated with Furaldehyde] results in increased expression of and affects the localization of POF1B protein (PMID 38598786)
- [Sodium Chloride co-treated with Furaldehyde] results in decreased expression of POR protein (PMID 38598786)
- [pyrogallol 1,3-dimethyl ether co-treated with Furaldehyde] results in decreased expression of and affects the localization of PPA1 protein (PMID 38598786)
- [Sodium Chloride co-treated with Furaldehyde] results in increased expression of and affects the localization of PPIA protein (PMID 38598786)
- [pyrogallol 1,3-dimethyl ether co-treated with Furaldehyde] results in increased expression of and affects the localization of PPIB protein (PMID 38598786)
- [Sodium Chloride co-treated with Furaldehyde] results in increased expression of and affects the localization of PPIB protein (PMID 38598786)
- [Sodium Chloride co-treated with Furaldehyde] results in increased expression of PPIB protein (PMID 38598786)
- [Furaldehyde co-treated with pyrogallol 1,3-dimethyl ether] results in decreased expression of PPL protein (PMID 38598786)
- [pyrogallol 1,3-dimethyl ether co-treated with Furaldehyde] results in decreased expression of and affects the localization of PPL protein (PMID 38598786)
- [Sodium Chloride co-treated with Furaldehyde] results in decreased expression of PPL protein (PMID 38598786)
- [pyrogallol 1,3-dimethyl ether co-treated with Furaldehyde] results in decreased expression of and affects the localization of PPP1CB protein (PMID 38598786)
- [Sodium Chloride co-treated with Furaldehyde] results in decreased expression of and affects the localization of PPP1CB protein (PMID 38598786)
- [Sodium Chloride co-treated with Furaldehyde] results in decreased expression of and affects the localization of PPP1R13L protein (PMID 38598786)
- [Sodium Chloride co-treated with Furaldehyde] results in increased expression of and affects the localization of PPP2R1A protein (PMID 38598786)
- [pyrogallol 1,3-dimethyl ether co-treated with Furaldehyde] results in decreased expression of and affects the localization of PPP2R2A protein (PMID 38598786)
- [Sodium Chloride co-treated with Furaldehyde] results in increased expression of and affects the localization of PPP2R2A protein (PMID 38598786)
- [pyrogallol 1,3-dimethyl ether co-treated with Furaldehyde] results in decreased expression of and affects the localization of PPP3CA protein (PMID 38598786)
- [Sodium Chloride co-treated with Furaldehyde] results in decreased expression of and affects the localization of PPP3CA protein (PMID 38598786)
- [Sodium Chloride co-treated with Furaldehyde] results in decreased expression of PPP4R1 protein (PMID 38598786)
- [Sodium Chloride co-treated with Furaldehyde] results in increased expression of and affects the localization of PRDX1 protein (PMID 38598786)
- [pyrogallol 1,3-dimethyl ether co-treated with Furaldehyde] results in increased expression of and affects the localization of PRDX2 protein (PMID 38598786)
- [Sodium Chloride co-treated with Furaldehyde] results in increased expression of and affects the localization of PRDX2 protein (PMID 38598786)
- [Sodium Chloride co-treated with Furaldehyde] results in increased expression of and affects the localization of PRDX5 protein (PMID 38598786)
- [pyrogallol 1,3-dimethyl ether co-treated with Furaldehyde] results in increased expression of and affects the localization of PRDX6 protein (PMID 38598786)
- [Sodium Chloride co-treated with Furaldehyde] results in increased expression of and affects the localization of PRDX6 protein (PMID 38598786)
- [Sodium Chloride co-treated with Furaldehyde] results in decreased expression of PREP protein (PMID 38598786)
- [Sodium Chloride co-treated with Furaldehyde] results in increased expression of and affects the localization of PREP protein (PMID 38598786)
- [Sodium Chloride co-treated with Furaldehyde] results in decreased expression of PRKAR2A protein (PMID 38598786)
- [Sodium Chloride co-treated with Furaldehyde] results in decreased expression of and affects the localization of PRKCD protein (PMID 38598786)
- [Sodium Chloride co-treated with Furaldehyde] results in decreased expression of and affects the localization of PRKCSH protein (PMID 38598786)
- [Sodium Chloride co-treated with Furaldehyde] results in increased expression of PRKCSH protein (PMID 38598786)
- [Furaldehyde co-treated with pyrogallol 1,3-dimethyl ether] results in decreased expression of PRKDC protein (PMID 38598786)
- [Sodium Chloride co-treated with Furaldehyde] results in decreased expression of PRKDC protein (PMID 38598786)
- [Sodium Chloride co-treated with Furaldehyde] results in increased expression of and affects the localization of PRKDC protein (PMID 38598786)
- [Furaldehyde co-treated with pyrogallol 1,3-dimethyl ether] results in decreased expression of PRMT5 protein (PMID 38598786)
- [pyrogallol 1,3-dimethyl ether co-treated with Furaldehyde] results in increased expression of and affects the localization of PRMT5 protein (PMID 38598786)
- [Sodium Chloride co-treated with Furaldehyde] results in increased expression of and affects the localization of PRMT5 protein (PMID 38598786)
- [Sodium Chloride co-treated with Furaldehyde] results in decreased expression of and affects the localization of PROM2 protein (PMID 38598786)
- [pyrogallol 1,3-dimethyl ether co-treated with Furaldehyde] results in increased expression of and affects the localization of PRRC2A protein (PMID 38598786)
- [Sodium Chloride co-treated with Furaldehyde] results in decreased expression of and affects the localization of PRRC2C protein (PMID 38598786)
- [Sodium Chloride co-treated with Furaldehyde] results in decreased expression of and affects the localization of PRXL2A protein (PMID 38598786)
- [Sodium Chloride co-treated with Furaldehyde] results in decreased expression of PRXL2A protein (PMID 38598786)
- [pyrogallol 1,3-dimethyl ether co-treated with Furaldehyde] results in increased expression of and affects the localization of PSAT1 protein (PMID 38598786)
- [Sodium Chloride co-treated with Furaldehyde] results in increased expression of and affects the localization of PSAT1 protein (PMID 38598786)
- [Sodium Chloride co-treated with Furaldehyde] results in increased expression of PSAT1 protein (PMID 38598786)
- [Sodium Chloride co-treated with Furaldehyde] results in increased expression of and affects the localization of PSMA1 protein (PMID 38598786)
